MNXR174911: oligopeptide-transporting ATPase

Reaction: H(+) (MNXM1) [side 1] + ADP (MNXM40333) [side 1] + Barbamide (MNXM43314) [side 1] + phosphate (MNXM9) [side 1] = ATP (MNXM3) [side 1] + Barbamide (MNXM43314) [side 2] + H2O (WATER) [side 1]
Mass and charge balanced. Transport between compartments.
Compounds:
- H(+) (MNXM1; mnx:PROTON), H, charge 1, SMILES [H+]
- ADP (MNXM40333; chebi:456216), C10H12N5O10P2, charge -3, SMILES NC1=NC=NC2=C1N=CN2[C@@H]1O[C@H](COP(=O)([O-])OP(=O)([O-])[O-])[C@@H](O)[C@H]1O
- Barbamide (MNXM43314; chebi:80028), C20H23Cl3N2O2S, charge 0, SMILES CO/C(=C/C(=O)N(C)[C@@H](CC1=CC=CC=C1)C1=NC=CS1)C[C@H](C)C(Cl)(Cl)Cl
- phosphate (MNXM9; chebi:43474), HO4P, charge -2, SMILES [H]OP(=O)([O-])[O-]
- ATP (MNXM3; chebi:30616), C10H12N5O13P3, charge -4, SMILES NC1=NC=NC2=C1N=CN2[C@@H]1O[C@H](COP(=O)([O-])OP(=O)([O-])OP(=O)([O-])[O-])[C@@H](O)[C@H]1O
- H2O (WATER; mnx:WATER), H2O, charge 0, SMILES [H]O[H]
EC numbers: 3.6.3.23 (Transferred entry: 7.4.2.6)

The same reaction in each source database:
- ModelSEED rxn18598 (oligopeptide-transporting ATPase; 3.6.3.23-RXN.ce.metaexp.CPD-10375_CPD-10375; ATP phosphohydrolase (oligopeptide-importing); oligopeptide permease): H2O [inside] + ATP [inside] + Barbamide [outside] = ADP [inside] + Phosphate [inside] + H+ [inside] + Barbamide [inside]
